MNXR120689: L-tryptophan--[L-tryptophyl-carrier protein] ligase

Reaction: a holo-[L-tryptophyl-carrier protein] (MNXM1089767) + ATP (MNXM3) + L-tryptophan (MNXM741553) = diphosphate (MNXM11) + O-[S-(L-tryptophyl)pantetheine-4'-phosphoryl]-L-serine residue (MNXM164540) + AMP (MNXM728294)
Mass and charge balanced.
Compounds:
- a holo-[L-tryptophyl-carrier protein] (MNXM1089767; metacycM:Holo-Tryptophyl-Carrier-Proteins), C14H25N3O8PS*2, charge -1, SMILES [*]N[C@@H](COP(=O)([O-])OCC(C)(C)[C@@H](O)C(=O)NCCC(=O)NCCS)C([*])=O
- ATP (MNXM3; chebi:30616), C10H12N5O13P3, charge -4, SMILES NC1=NC=NC2=C1N=CN2[C@@H]1O[C@H](COP(=O)([O-])OP(=O)([O-])OP(=O)([O-])[O-])[C@@H](O)[C@H]1O
- L-tryptophan (MNXM741553; chebi:57912), C11H12N2O2, charge 0, SMILES [NH3+][C@@H](CC1=CNC2=C1C=CC=C2)C(=O)[O-]
- diphosphate (MNXM11; chebi:33019), HO7P2, charge -3, SMILES [H]OP(=O)([O-])OP(=O)([O-])[O-]
- O-[S-(L-tryptophyl)pantetheine-4'-phosphoryl]-L-serine residue (MNXM164540; chebi:144956), C25H36N5O9PS*2, charge 0, SMILES [*]N[C@@H](COP(=O)([O-])OCC(C)(C)[C@@H](O)C(=O)NCCC(=O)NCCSC(=O)[C@@H]([NH3+])CC1=CNC2=C1C=CC=C2)C([*])=O
- AMP (MNXM728294; chebi:456215), C10H12N5O7P, charge -2, SMILES NC1=NC=NC2=C1N=CN2[C@@H]1O[C@H](COP(=O)([O-])[O-])[C@@H](O)[C@H]1O
EC numbers: 6.2.1.73 (L-tryptophan--[L-tryptophyl-carrier protein] ligase)

The same reaction in each source database:
- MetaCyc RXN-17146: a holo-[L-tryptophyl-carrier protein] + L-tryptophan + ATP => an L-tryptophyl-[L-tryptophyl-carrier protein] + AMP + diphosphate
